tryptophan degradation to 2-amino-3-carboxymuconate semialdehyde

Organism: Mus musculus
Source: MouseCyc (gene list; steps from MetaCyc)

Identifier: PWY-5651
Pathway class: L-tryptophan Degradation
Part of: NAD de novo biosynthesis II (from tryptophan); superpathway of NAD biosynthesis in eukaryotes; L-tryptophan degradation IX; L-tryptophan degradation XI (mammalian, via kynurenine); L-tryptophan degradation III (eukaryotic)
Linked pathways: 2-amino-3-carboxymuconate-6-semialdehyde -> NAD biosynthesis from 2-amino-3-carboxymuconate semialdehyde
Expected taxonomic range: Bacteria; Fungi; Metazoa
References: PMID 8706755, 9237672, 18274832, 18282734, 18370401, 18027945, 178384, 10672018, 2425918, 12007609, 17334708, 16267312, 8666386, 2109605, 931956, 194886, 3341771, 1449503, 20304989, 17320464

Summary (from the reference record of this pathway):
This upstream portion of tryptophan degradation is found in many eukaryotes (iincluding all metazoa) and some prokaryotes. The compound aminocarboxymuconate semialdehyde, at which this pathway ends, is a branching point: it can be processed via 2-oxoadipate to be completely degraded to acetyl-CoA and ammonia, it can be channeled to form quinolinate, a precursor for NAD, or, as is the case in certain bacteria, it can be degraded via 2-ketopentenoate.

In mammals this pathway occurs in the cytoplasm.

Reactions in order:
1. L-tryptophan + dioxygen => N-Formyl-L-kynurenine (EC 1.13.11.11, 1.13.11.52; RXN-8665)
2. N-Formyl-L-kynurenine + H2O => L-kynurenine + formate + H+ (EC 3.5.1.9; ARYLFORMAMIDASE-RXN)
3. L-kynurenine + dioxygen + NADPH + H+ => 3-hydroxy-L-kynurenine + H2O + NADP+ (EC 1.14.13.9; KYNURENINE-3-MONOOXYGENASE-RXN)
4. 3-hydroxy-L-kynurenine + H2O => H+ + 3-hydroxyanthranilate + L-alanine (EC 3.7.1.3; 3-HYDROXY-KYNURENINASE-RXN)
5. 3-hydroxyanthranilate + dioxygen => H+ + 2-amino-3-carboxymuconate-6-semialdehyde (EC 1.13.11.6; 1.13.11.6-RXN)

Genes (10): Tdo2, Ido1, Afmid, For4, For3, For1, For5, Kmo, Kynu, Haao
